ZNF192: innate immunity interactions
Curated in InnateDB. Organism: Homo sapiens.

ZNF396 interacts with ZNF192 (physical association). anti tag coimmunoprecipitation, epithelial cell, embryonic kidney cell line, PMID 26186194
ZNF397 interacts with ZNF192 (physical association). anti tag coimmunoprecipitation, epithelial cell, embryonic kidney cell line, PMID 26186194
ZNF434 interacts with ZNF192 (physical association). anti tag coimmunoprecipitation, epithelial cell, embryonic kidney cell line, PMID 26186194
ZNF444 interacts with ZNF192 (physical association). anti tag coimmunoprecipitation, epithelial cell, embryonic kidney cell line, PMID 26186194
ZSCAN20 interacts with ZNF192 (physical association). anti tag coimmunoprecipitation, epithelial cell, embryonic kidney cell line, PMID 26186194